XB-ART-34948:Defining synphenotype groups in Xenopus tropicalis by use of antisense morpholino oligonucleotides. (Gastrulation sets)
GO-CAM causal activity model. Organism: Xenopus tropicalis.

Activities:
1. activity of acbd6 [morpholino experiment: PMID 17112317]
   is causally upstream of or within involution involved in gastrulation with mouth forming second [morpholino experiment: PMID 17112317]

2. activity of nodal1 [morpholino experiment: PMID 17112317]
   is causally upstream of or within involution involved in gastrulation with mouth forming second [morpholino experiment: PMID 17112317]

3. activity of fzd8 [morpholino experiment: PMID 17112317]
   is causally upstream of or within involution involved in gastrulation with mouth forming second [morpholino experiment: PMID 17112317]

4. activity of dync2h1 [morpholino experiment: PMID 17112317]
   is causally upstream of or within involution involved in gastrulation with mouth forming second

5. activity of dmd.2 [morpholino experiment: PMID 17112317]
   is causally upstream of or within involution involved in gastrulation with mouth forming second [morpholino experiment: PMID 17112317]

6. activity of inhbb [morpholino experiment: PMID 17112317]
   is causally upstream of or within gastrulation with mouth forming second [morpholino experiment: PMID 17112317]

7. activity of fzd8 [morpholino experiment: PMID 17112317]
   is causally upstream of or within gastrulation with mouth forming second [morpholino experiment: PMID 17112317]

8. activity of cers2 [morpholino experiment: PMID 17112317]
   is causally upstream of or within gastrulation with mouth forming second [morpholino experiment: PMID 17112317]

9. activity of ywhab [morpholino experiment: PMID 17112317]
   is causally upstream of or within gastrulation with mouth forming second [morpholino experiment: PMID 17112317]

10. activity of ywhae [morpholino experiment: PMID 17112317]
   is causally upstream of or within gastrulation with mouth forming second [morpholino experiment: PMID 17112317]

11. activity of ywhah [morpholino experiment: PMID 17112317]
   is causally upstream of or within gastrulation with mouth forming second [morpholino experiment: PMID 17112317]

12. activity of ywhaq [morpholino experiment: PMID 17112317]
   is causally upstream of or within gastrulation with mouth forming second [morpholino experiment: PMID 17112317]

13. activity of hcfc1r1 [morpholino experiment: PMID 17112317]
   is causally upstream of or within gastrulation with mouth forming second [morpholino experiment: PMID 17112317]

14. activity of tmem70 [morpholino experiment: PMID 17112317]
   is causally upstream of or within gastrulation with mouth forming second [morpholino experiment: PMID 17112317]

15. activity of ubn2 [morpholino experiment: PMID 17112317]
   is causally upstream of or within gastrulation with mouth forming second [morpholino experiment: PMID 17112317]

16. activity of pard6b [morpholino experiment: PMID 17112317]
   is causally upstream of or within gastrulation with mouth forming second [morpholino experiment: PMID 17112317]

17. activity of rad51 [morpholino experiment: PMID 17112317]
   is causally upstream of or within gastrulation with mouth forming second [morpholino experiment: PMID 17112317]

18. activity of rb1 [morpholino experiment: PMID 17112317]
   is causally upstream of or within gastrulation with mouth forming second [morpholino experiment: PMID 17112317]

19. activity of smad4 [morpholino experiment: PMID 17112317]
   is causally upstream of or within gastrulation with mouth forming second [morpholino experiment: PMID 17112317]

20. activity of tbx3 [morpholino experiment: PMID 17112317]
   is causally upstream of or within gastrulation with mouth forming second [morpholino experiment: PMID 17112317]

21. activity of dmd.2 [morpholino experiment: PMID 17112317]
   is causally upstream of or within gastrulation with mouth forming second [morpholino experiment: PMID 17112317]

22. activity of ext1 [morpholino experiment: PMID 17112317]
   is causally upstream of or within gastrulation with mouth forming second [morpholino experiment: PMID 17112317]

23. activity of smad7 [morpholino experiment: PMID 17112317]
   is causally upstream of or within gastrulation with mouth forming second [morpholino experiment: PMID 17112317]

24. activity of timm29 [morpholino experiment: PMID 17112317]
   is causally upstream of or within gastrulation with mouth forming second [morpholino experiment: PMID 17112317]

25. activity of kdm2a [morpholino experiment: PMID 17112317]
   is causally upstream of or within gastrulation with mouth forming second [morpholino experiment: PMID 17112317]

26. activity of dync1li1 [morpholino experiment: PMID 17112317]
   is causally upstream of or within gastrulation with mouth forming second [morpholino experiment: PMID 17112317]

27. activity of dmd.1 [morpholino experiment: PMID 17112317]
   is causally upstream of or within gastrulation with mouth forming second [morpholino experiment: PMID 17112317]

28. activity of cdh3 [morpholino experiment: PMID 17112317]
   is causally upstream of or within gastrulation with mouth forming second [morpholino experiment: PMID 17112317]

29. activity of cbx1 [morpholino experiment: PMID 17112317]
   is causally upstream of or within gastrulation with mouth forming second [morpholino experiment: PMID 17112317]

30. activity of ccdc174 [morpholino experiment: PMID 17112317]
   is causally upstream of or within gastrulation with mouth forming second [morpholino experiment: PMID 17112317]

31. activity of hmg20b [morpholino experiment: PMID 17112317]
   is causally upstream of or within gastrulation with mouth forming second

32. activity of suv39h1 [morpholino experiment: PMID 17112317]
   is causally upstream of or within gastrulation with mouth forming second [morpholino experiment: PMID 17112317]

33. activity of wnt5b [morpholino experiment: PMID 17112317]
   is causally upstream of or within gastrulation with mouth forming second [morpholino experiment: PMID 17112317]

34. activity of znf207 [morpholino experiment: PMID 17112317]
   is causally upstream of or within gastrulation with mouth forming second [morpholino experiment: PMID 17112317]

35. activity of prkci [morpholino experiment: PMID 17112317]
   is causally upstream of or within gastrulation with mouth forming second [morpholino experiment: PMID 17112317]

36. activity of lhx1 [morpholino experiment: PMID 17112317]
   is causally upstream of or within gastrulation with mouth forming second [morpholino experiment: PMID 17112317]

37. activity of trmt61a [morpholino experiment: PMID 17112317]
   is causally upstream of or within gastrulation with mouth forming second [morpholino experiment: PMID 17112317]

38. activity of calhm2 [morpholino experiment: PMID 17112317]
   is causally upstream of or within gastrulation with mouth forming second [morpholino experiment: PMID 17112317]

39. activity of tp53 [morpholino experiment: PMID 17112317]
   is causally upstream of or within gastrulation with mouth forming second [morpholino experiment: PMID 17112317]

40. activity of fzd7 [morpholino experiment: PMID 17112317]
   is causally upstream of or within gastrulation with mouth forming second [morpholino experiment: PMID 17112317]

41. activity of nradd [morpholino experiment: PMID 17112317]
   is causally upstream of or within gastrulation with mouth forming second [morpholino experiment: PMID 17112317]
   There is an alternative ngfr (XB-GENE-977685) that might be the proper association, this may need to wait for the latest round of Xenbase genome integration.

42. activity of ing5 [morpholino experiment: PMID 17112317]
   is causally upstream of or within gastrulation with mouth forming second [morpholino experiment: PMID 17112317]

43. activity of itgb1 [morpholino experiment: PMID 17112317]
   is causally upstream of or within gastrulation with mouth forming second [morpholino experiment: PMID 17112317]

44. activity of atosa [morpholino experiment: PMID 17112317]
   is causally upstream of or within gastrulation with mouth forming second [morpholino experiment: PMID 17112317]

45. activity of ing2 [morpholino experiment: PMID 17112317]
   is causally upstream of or within gastrulation with mouth forming second [morpholino experiment: PMID 17112317]

46. activity of fzd6 [morpholino experiment: PMID 17112317]
   is causally upstream of or within gastrulation with mouth forming second [morpholino experiment: PMID 17112317]

47. activity of dynlt1 [morpholino experiment: PMID 17112317]
   is causally upstream of or within gastrulation with mouth forming second [morpholino experiment: PMID 17112317]

48. activity of tbx2 [morpholino experiment: PMID 17112317]
   is causally upstream of or within gastrulation with mouth forming second [morpholino experiment: PMID 17112317]

49. activity of smad3 [morpholino experiment: PMID 17112317]
   is causally upstream of or within gastrulation with mouth forming second [morpholino experiment: PMID 17112317]

50. activity of suv39h2 [morpholino experiment: PMID 17112317]
   is causally upstream of or within gastrulation with mouth forming second [morpholino experiment: PMID 17112317]

51. activity of klf11 [morpholino experiment: PMID 17112317]
   is causally upstream of or within gastrulation with mouth forming second [morpholino experiment: PMID 17112317]

52. activity of tbxt [morpholino experiment: PMID 17112317]
   is causally upstream of or within gastrulation with mouth forming second [morpholino experiment: PMID 17112317]

53. activity of tbxt.2 [morpholino experiment: PMID 17112317]
   is causally upstream of or within gastrulation with mouth forming second [morpholino experiment: PMID 17112317]

54. activity of ubtd2 [morpholino experiment: PMID 17112317]
   is causally upstream of or within gastrulation with mouth forming second [morpholino experiment: PMID 17112317]

55. activity of smad1 [morpholino experiment: PMID 17112317]
   is causally upstream of or within gastrulation with mouth forming second [morpholino experiment: PMID 17112317]

56. activity of acbd6 [morpholino experiment: PMID 17112317]
   is causally upstream of or within gastrulation with mouth forming second [morpholino experiment: PMID 17112317]

57. activity of vegt [morpholino experiment: PMID 17112317]
   is causally upstream of or within gastrulation with mouth forming second [morpholino experiment: PMID 17112317]

58. activity of spice1 [morpholino experiment: PMID 17112317]
   is causally upstream of or within gastrulation with mouth forming second [morpholino experiment: PMID 17112317]

59. activity of zup1 [morpholino experiment: PMID 17112317]
   is causally upstream of or within gastrulation with mouth forming second [morpholino experiment: PMID 17112317]

60. activity of smad2 [morpholino experiment: PMID 17112317]
   is causally upstream of or within gastrulation with mouth forming second [morpholino experiment: PMID 17112317]

61. activity of dnal1 [morpholino experiment: PMID 17112317]
   is causally upstream of or within gastrulation with mouth forming second [morpholino experiment: PMID 17112317]

62. activity of arid4a [morpholino experiment: PMID 17112317]
   is causally upstream of or within gastrulation with mouth forming second [morpholino experiment: PMID 17112317]

63. activity of rnf112 [morpholino experiment: PMID 17112317]
   is causally upstream of or within gastrulation with mouth forming second [morpholino experiment: PMID 17112317]

64. activity of pdss2 [morpholino experiment: PMID 17112317]
   is causally upstream of or within gastrulation with mouth forming second [morpholino experiment: PMID 17112317]

65. activity of dnal4 [morpholino experiment: PMID 17112317]
   is causally upstream of or within gastrulation with mouth forming second [morpholino experiment: PMID 17112317]

66. activity of sugt1 [morpholino experiment: PMID 17112317]
   is causally upstream of or within gastrulation with mouth forming second [morpholino experiment: PMID 17112317]

67. activity of wdr74 [morpholino experiment: PMID 17112317]
   is causally upstream of or within gastrulation with mouth forming second [morpholino experiment: PMID 17112317]

68. activity of serpina3 [morpholino experiment: PMID 17112317]
   is causally upstream of or within gastrulation with mouth forming second [morpholino experiment: PMID 17112317]

69. activity of pard3b [morpholino experiment: PMID 17112317]
   is causally upstream of or within gastrulation with mouth forming second [morpholino experiment: PMID 17112317]

70. activity of cdk2ap2 [morpholino experiment: PMID 17112317]
   is causally upstream of or within gastrulation with mouth forming second [morpholino experiment: PMID 17112317]

71. activity of fsaf1 [morpholino experiment: PMID 17112317]
   is causally upstream of or within gastrulation with mouth forming second [morpholino experiment: PMID 17112317]

72. activity of vhl [morpholino experiment: PMID 17112317]
   is causally upstream of or within gastrulation with mouth forming second [morpholino experiment: PMID 17112317]

Gene products: acbd6, arid4a, atosa, calhm2, cbx1, ccdc174, cdh3, cdk2ap2, cers2, dmd.1, dmd.2, dnal1, dnal4, dync1li1, dync2h1, dynlt1, ext1, fsaf1, fzd6, fzd7, fzd8, hcfc1r1, hmg20b, ing2, ing5, inhbb, itgb1, kdm2a, klf11, lhx1, nodal1, nradd, pard3b, pard6b, pdss2, prkci, rad51, rb1, rnf112, serpina3, smad1, smad2, smad3, smad4, smad7, spice1, sugt1, suv39h1, suv39h2, tbx2, tbx3, tbxt, tbxt.2, timm29, tmem70, tp53, trmt61a, ubn2, ubtd2, vegt, vhl, wdr74, wnt5b, ywhab, ywhae, ywhah, ywhaq, znf207, zup1